# C-reactive protein (gene CRP, UniProt P02741, HMDBP02073, locus 1q21-q23); also called C-reactive protein(1-205)

Organism: Homo sapiens
Location: Secreted
General function: Involved in choline binding
Specific function: Displays several functions associated with host defense:it promotes agglutination, bacterial capsular swelling, phagocytosis and complement fixation through its calcium-dependent binding to phosphorylcholine. Can interact with DNA and histones and may scavenge nuclear material released from damaged circulating cells
Domains: Pentaxin (PF00354)

## Associated metabolites
Calcium; Phosphorylcholine; Atorvastatin

## References
PMID 14702039, PMID 15489334, PMID 16710414, PMID 2997165, PMID 3840479, PMID 6685157, PMID 6857266, PMID 762075, PMID 403526, PMID 7881902, PMID 8599761, PMID 10368284